MNXR205606: reaction in the MetaNetX namespace

Reaction: 4-Oxo-9-Cis-Retinal + NADP(+) + H2O = 4-OH-9-cis-retinal + O2 + NADPH
Not balanced or not checked.

The same reaction in each source database:
- VMH HMR_6655: O2 + Nicotinamide adenine dinucleotide phosphate - reduced + 4-OH-9-cis-retinal => Water + h + Nicotinamide adenine dinucleotide phosphate + 4-Oxo-9-Cis-Retinal
- VMH HMR_6656: O2 + Nicotinamide adenine dinucleotide phosphate - reduced + 4-OH-9-cis-retinal => Water + h + Nicotinamide adenine dinucleotide phosphate + 4-Oxo-9-Cis-Retinal
